Pathway figure: Proposed model of mToxin effects in the brain of AD mice (with emphasis upon A7AChR function)
Paper: Modified Snake α-Neurotoxin Averts β-Amyloid Binding to α7 Nicotinic Acetylcholine Receptor and Reverses Cognitive Deficits in Alzheimer’s Disease Mice. Gennadiy Fonar, et al. Mol Neurobiol. 2021;58(5):2322-2341. PMC8018932, F8
Automatic matches of the figure's words to Homo sapiens gene names (unchecked): BACE1, NACA, NACA2

Caption: Proposed model of mToxin effects in the brain of AD mice (with emphasis upon α7AChR function). a The development of AD-like phenotype in mice is characterized by neuroinflammation, astrogliosis, gradual Aβ deposition, cholinergic deficits due to block of α7AChR by Aβ oligomeric and fibrillar species, followed by α7AChR internalization. Also, these processes eventuate in the downregulation of the MAPK/ERK pathway that exacerbates the cognitive decline. b mToxin competes with Aβ for the binding to α7AChR and modulates its activity. Also, the treatment leads to a reduction in astrogliosis and neuroinflammation, which subsequently moderates the APP transcription, translation, and processing rates. Likewise, the treatment eventuates in activation of ERK and memory improvement. Of note, neuronal nicotinic acetylcholine receptors are located preterminally, presynaptically, and postsynaptically. ACh released from presynaptic vesicles diffuse and activate presynaptic α7AChR as well as postsynaptic, which results in the recruiting of neurotransmitter reserves and modulation of its release. Accordingly, PPF demonstrate significantly improved ratios following the treatment with mToxin. BACE1-β-secretase
